Pathway: biotin biosynthesis
Organism: Rickettsia felis (strain ATCC VR-1525 / URRWXCal2) (Rickettsia azadi)

Class: Cofactor biosynthesis

Sub-pathway: biotin from 7,8-diaminononanoate
Step 2 of 2: Biotin synthase, gene bioB (RF_0527), UniProt Q4UM45, EC 2.8.1.6
  (4R,5S)-dethiobiotin + (sulfur carrier)-SH + 2 reduced [2Fe-2S]-[ferredoxin] + 2 S-adenosyl-L-methionine = (sulfur carrier)-H + biotin + 2 5'-deoxyadenosine + 2 L-methionine + 2 oxidized [2Fe-2S]-[ferredoxin] [RHEA:22060]
  Cofactors: [4Fe-4S] cluster, [2Fe-2S] cluster
  Evidence for the pathway: by sequence model
